WP2533 (SBML model, repository egonw/lipidmaps-wp-curation)

Publication: PMID 7301041 , PMID 270675 , PMID 1329260 , PMID 2694177 

Glycerophospholipids or phosphoglycerides, in which the hydrophobic regions are composed of two fatty acids joined to glycerol; and sphingolipids, in which a single fatty acid is joined to a fatty amine, sphingosine, are glycerol-based phospholipids and the main component of biological membranes. The hydrophilic moieties in these amphipathic compounds may be as a simple as a single -OH at one end of the sterol ring system, or they may be more complex. Glycerophospholipds, as well as sphingolipids, contained polar or charged alcohols at their polar ends; some also contain phosphate groups.
In glycerophospholipids, two fatty acids are ester-linked to glycerol at C-1 and C-2, and a highly polar or charged (and therefore hydrophilic) head group is attached to C-3 through a phosphodiester bond. All glycerophospholipds are derivatives of phosphatidic acid and are named for their polar head groups (e.g., phosphatidylethanolamine and phosphatidylcholine). All have a negative charge on the phosphate group at pH 7.0. The head-goup alcohol may also contribute one or more charges at pH near 7.0. The fatty acids in glycerophospholipds can be any of a wide variety. They are different in different species, in different tissues of the same species, and in different types of glycerophospholipids in the same cell or tissue. In general, glycerophospholipids contain a saturated fatty acid at C-1 and an unsaturated fatty acid at C-2, and, in general terms, the fatty acyl groups are generally 16 or 18 carbons long.
Eukaryotic membranes contain significant amounts of two other types of glycerophospholipids: Plasmalogens and Alkylacylglycerophospholipids. Plasmalogens contain a hydrocarbon chain linked to glycerol C-1 via vinyl ether linkage whereas alkylacylglycerophospholipids the alkyl substituent at glycerol C-1 is attached via an ether linkage. About 20% of mammalian glycerophospholipids are plasmalogens, this percentage varies both from species to species and from tissue to tissue within a given organism. While plasmalogens comprise only about 0.8% of the phospholipids in human liver, they account for around 23% of those in human nervous tissue. The alkylacylglycerophospholipids are less abundant than the plasmalogens, e.g., about 59% of ethanolamine glycerophospholipids of human heart are plasmalogens, whereas only 3.6% are alkylacylglycerophospholipids. However, in bovine erythrocytes, 75% of the ethanolamine glycerophospholipids are of alkylacyl type.
[CONVERSION:f3c5c] Curved connections are not supported. [CONVERSION:df7ba] Curved connections are not supported. [CONVERSION:e7b79] Curved connections are not supported. [CONVERSION:a9b8a] Curved connections are not supported. [CONVERSION:ea50d] Curved connections are not supported. [LINE:feb9e] Curved connections are not supported. [CONVERSION:eafa0] Curved connections are not supported. [ARROW:a3385] Curved connections are not supported. [CONVERSION:c07c5] Curved connections are not supported. [CONVERSION:e0cf5] Curved connections are not supported. [CONVERSION:bbbc5] Curved connections are not supported. [-:-] Miriam data (PUBMED: 11324699) for f29e8 already exists. Ignoring... [:f3cd4] Shape can not be part of reaction. Tranforming to Unknown [:c50e7] Shape can not be part of reaction. Tranforming to Unknown [Mitochondria:ceef6] MITOCHONDRIA cannot be part of a complex. Skipping.

Compartments: comp_0 (size 1); default (size 1)

Species
- PK3CA [default]: symbol species_0; initial 0; UniProt P42336 PIK3CA
- c8ec1 [default]: symbol species_1; initial 0
- f2b15 [comp_0]: symbol species_2; initial 0
- 2-acylglycerol-3-phosphate O-acyltransferase
EC 2.3.1.52 [default]: symbol species_3; initial 0; EC 2.3.1.52
- CMP [default]: symbol species_4; initial 0; PubChem 6131
- 1,2-diacyl-sn-glycerol
(1,2-diacylglycerol; 1,2-DAG) [default]: symbol species_5; initial 0
- Nitrogen group transferasa
EC 2.6.-.- [default]: symbol species_6; initial 0; EC 2.6.-.-
- Pyrimidine Metabolism [default]: symbol species_7; initial 0; KEGG 00240
- Pi [default]: symbol species_8; initial 0
- 3 (S-adenosylhomocysteine) [default]: symbol species_9; initial 0; PubChem 439155
- 1,2-diacyl-sn-glycero-3-phosphoethanolamine
(PE) [default]: symbol species_10; initial 0
- Cytidine diphosphate ethanolamine
(CDP-ethanolamine) [default]: symbol species_11; initial 0; PubChem 123727
- H2O [default]: symbol species_12; initial 0; CHEBI:15377
- 1,2-diacyl-sn-glycero-3-cytidine-5'-diphosphate
(CDP-DAG, CMP-PA) [default]: symbol species_13; initial 0
- Alkylacetylglycerophosphatase
EC 3.1.3.59 [default]: symbol species_14; initial 0; EC 3.1.3.59
- Acetyl-CoA [default]: symbol species_15; initial 0; PubChem 444493
- 2H2O [default]: symbol species_16; initial 0; CHEBI:16240
- Phospholipase C
EC 3.1.4.3 [default]: symbol species_17; initial 0; EC 3.1.4.3
- S-Adenosylhomocysteine
(AdoHcy) [default]: symbol species_18; initial 0; PubChem 439155
- CoA-SH [default]: symbol species_19; initial 0; PubChem 6816
- ATP [default]: symbol species_20; initial 0; PubChem 5957
- Phosphatidylglycerophosphatase
EC 3.1.3.27 [default]: symbol species_21; initial 0; UniProt Q8WUK0 PTPMT1
- 1-alkyl-2-acetyl-sn-glycero-3-phosphocholine
(Platelet Activating Factor, PAF) [default]: symbol species_22; initial 0; CHEBI:36707
- H2O [default]: symbol species_23; initial 0
- 1-acyl-sn-glycero-3-phosphate
(Lysophosphatidic acid; LPA) [default]: symbol species_24; initial 0
- Cytochrome b [default]: symbol species_25; initial 0; InterPro IPR005797
- CDP-DAG [default]: symbol species_26; initial 0
- Glycolysis [default]: symbol species_27; initial 0; KEGG 00010
- Choline kinase
EC 2.7.1.32 [default]: symbol species_28; initial 0; UniProt Q9Y259 CHKB
- Coenzyme A
(CoA-SH) [default]: symbol species_29; initial 0; PubChem 6816
- Cardiolipin
(DPG, CL) [default]: symbol species_30; initial 0; CHEBI:28494
- Phosphatidate cytidylyltransferase
EC 2.7.7.41 [default]: symbol species_31; initial 0; UniProt O95674 CDS2
- IPMK [default]: symbol species_32; initial 0; UniProt Q8NFU5 IPMK
- Fatty acyl-CoA [default]: symbol species_33; initial 0
- Ethanolamine [default]: symbol species_34; initial 0; PubChem 700
- 1-Alkylglycerophosphocholine O-acetyltransferase
EC 2.3.1.67 [default]: symbol species_35; initial 0; UniProt P14555 PLA2G2A
- 1,2-diacyl-sn-glycero-3-phospho-(1'-sn-glycerol)
(PG) [default]: symbol species_36; initial 0
- Cytidine diphosphate ethanolamine
(CDP-ethanolamine) [default]: symbol species_37; initial 0; PubChem 123727
- ADP [default]: symbol species_38; initial 0; PubChem 6022
- CDP-ethanolamine [default]: symbol species_39; initial 0; PubChem 123727
- 1,2-diacyl-sn-glycero-3-phosphoserine
(PS) [default]: symbol species_40; initial 0
- 1-alkyl-2-acyl-sn-glycerol 3-phosphate
(Plasmanic acid) [default]: symbol species_41; initial 0; CHEBI:37296
- 1-alkyl-2-acyl-sn-glycero-
3-phosphoethanolamine
 [default]: symbol species_42; initial 0; CHEBI:36712. (Plasmanylethanolamine)
- Ethanolamine phosphate [default]: symbol species_43; initial 0; PubChem 1015
- 1-alkenyl-2-acylglycero-
phosphoethanolamine
 [default]: symbol species_44; initial 0; CHEBI:17476. (Plasmenylethanolamine)
- GPAT1 [default]: symbol species_45; initial 0; UniProt Q9HCL2 GPAM
- D-Glucose-6-P [default]: symbol species_46; initial 0; HMDB HMDB0003498
- CTP [default]: symbol species_47; initial 0; PubChem 6176
- Phosphatidylinositol3,4,5-triphosphate
[PIP3(3',4',5')] [default]: symbol species_48; initial 0
- Ethanolamine-phosphate cytidylyltransferase
EC 2.7.7.14 [default]: symbol species_49; initial 0; UniProt Q99447 PCYT2
- 1-phosphatidylinositol 4-phosphate 5-kinase
EC 2.7.1.68 [default]: symbol species_50; initial 0; UniProt Q99755 PIP5K1A
- 1-Alkyl-2-acetyl-sn-glycerol [default]: symbol species_51; initial 0; CHEBI:16291
- Acyl coenzyme A
(Acyl-CoA) [default]: symbol species_52; initial 0; CHEBI:17984
- Cardiolipin synthase
EC 2.7.8.- [default]: symbol species_53; initial 0; UniProt Q9UJA2 CRLS1
- Adenosine triphosphate
(ATP) [default]: symbol species_54; initial 0; PubChem 5957
- PPi [default]: symbol species_55; initial 0; CHEBI:45212
- CDP-choline [default]: symbol species_56; initial 0; CHEBI:49086
- Phosphatidylethanolamine N-methyltransferase
EC 2.1.1.17 [default]: symbol species_57; initial 0; UniProt Q9UBM1 PEMT
- Choline [default]: symbol species_58; initial 0; PubChem 305
- species_59 [default]: initial 0
- Alkylglycerophosphate 2-O-acetyltransferase
EC 2.3.1.105 [default]: symbol species_60; initial 0; EC 2.3.1.105
- 1-phosphatidylinositol 4-kinase
EC 2.7.1.67 [default]: symbol species_61; initial 0; UniProt Q9BTU6 PI4K2A
- Cytidine monophosphate
(CMP) [default]: symbol species_62; initial 0; PubChem 6131
- Diacylglycerol O-acyltransferase
EC 2.3.1.20 [default]: symbol species_63; initial 0; UniProt Q86VF5 MOGAT3
- 1-Alkyl-sn-glycerol [default]: symbol species_64; initial 0; CHEBI:15850
- Acyl-CoA:
EC 2.3.1.- [default]: symbol species_65; initial 0; EC 2.3.1.-. 1-alkyl-sn-glycero-3-phosphate 2-O-acyltransferase
- Alkyldihydroxyacetonephosphate synthase
(Alkyl-DHAP synthase)
EC 2.5.1.26 [default]: symbol species_66; initial 0; UniProt O00116 AGPS
- NADP
(Coenzyme II) [default]: symbol species_67; initial 0; PubChem 5886
- 1,2-diacyl-sn-glycero-3-phosphate
(Phosphatidic acid; PA) [default]: symbol species_68; initial 0
- Shark liver oil [default]: symbol species_69; initial 0
- Glycerol-3-phosphate 1-O-acyltransferase
EC 2.3.1.15, mitochondrial [default]: symbol species_70; initial 0; EC 2.3.1.15
- GPAT3 [default]: symbol species_71; initial 0; UniProt Q53EU6 GPAT3
- 1,2-diacyl-sn-glycero-3-phospho-(1'-myo-inositol)
(PI) [default]: symbol species_72; initial 0
- Ethanolaminephosphotransferase
EC 2.7.8.1 [default]: symbol species_73; initial 0; UniProt Q9Y6K0 CEPT1
- Phosphatidylinositol-4,5-bisphosphate 3-kinase
EC 2.7.1.153 [default]: symbol species_74; initial 0; EC 2.7.1.153
- Phosphatidylinositol-4-phosphate
(PIP) [default]: symbol species_75; initial 0; CHEBI:58178
- CDP-choline:1-alkyl-2-acyl-sn-glycerophosphocholine transferase
(Diacylglycerol cholinephosphotransferase)
EC 2.7.8.2 [default]: symbol species_76; initial 0; UniProt Q9Y6K0 CEPT1
- Serine [default]: symbol species_77; initial 0; PubChem 5951
- 3 (S-adenosyl-methionine) [default]: symbol species_78; initial 0; PubChem 34756
- Cytidine triphosphate
(CTP) [default]: symbol species_79; initial 0; PubChem 6176
- Phospholipase A2
EC 3.1.1.4 [default]: symbol species_80; initial 0; UniProt P14555 PLA2G2A
- 1-Alkyl-2-acetyl-sn-glycerol 3-phosphate [default]: symbol species_81; initial 0; CHEBI:17555
- PPi [default]: symbol species_82; initial 0
- N-Methyltransferase
EC 2.1.1.- [default]: symbol species_83; initial 0; EC 2.1.1.-
- CDP-diacylglyreol-inositol 3-phosphatidyltransferase
EC 2.7.8.11 [default]: symbol species_84; initial 0; UniProt O14735 CDIPT
- Ethanolamine kinase
EC 2.7.1.82 [default]: symbol species_85; initial 0; UniProt Q9Y259 CHKB
- 1,2-diacyl-sn-glycero-3-phospho-(1'-sn-glycero-phosphate)
(PGP) [default]: symbol species_86; initial 0
- O2 + NADH + H+ [default]: symbol species_87; initial 0
- Phosphorylethanolamine [default]: symbol species_88; initial 0; PubChem 1015
- Phosphatidate phosphatase
EC 3.1.3.4 [default]: symbol species_89; initial 0; UniProt Q14693 LPIN1
- Acyl group [default]: symbol species_90; initial 0
- Acyl-CoA [default]: symbol species_91; initial 0; CHEBI:17984
- Pi [default]: symbol species_92; initial 0
- NADPH + H+ [default]: symbol species_93; initial 0; PubChem 5884
- GPAT2 [default]: symbol species_94; initial 0; UniProt Q6NUI2 GPAT2
- 1-Acyl dihydroxyacetone phosphate
(Acyl-DHAP) [default]: symbol species_95; initial 0; HMDB HMDB0011750
- Inositol [default]: symbol species_96; initial 0; PubChem 892
- Glycerol [default]: symbol species_97; initial 0; PubChem 753
- Glycerol-3-phosphate 1-O-acyltransferase
EC 2.3.1.15 [default]: symbol species_98; initial 0; EC 2.3.1.15
- NAD+
(Coenzyme I) [default]: symbol species_99; initial 0; PubChem 5892
- Choline-phosphate cytidylyltransferase
EC 2.7.7.15 [default]: symbol species_100; initial 0; UniProt Q9Y259 CHKB
- S-Adenosylmethionine
(AdoMet) [default]: symbol species_101; initial 0; PubChem 34756
- Fatty acid Metabolism [default]: symbol species_102; initial 0; KEGG 00071
- 1-Alkyl-sn-glycerol 3-phosphate [default]: symbol species_103; initial 0; CHEBI:17106
- (Plasmanylethanolamine desaturase)
EC 1.14.99.19 [default]: symbol species_104; initial 0; EC 1.14.99.19. 1-alkyl-2-acyl-sn-glycerophoethanolamine desaturase
- Ethanolamine-
phosphotransferase
EC 2.7.8.1 [default]: symbol species_105; initial 0; UniProt Q9Y6K0 CEPT1
- 1-Alkenyl-2-acyl-
glycerophosphocholine
 [default]: symbol species_106; initial 0; CHEBI:17810. (Plasmenylcholine)
- CDP-ethanolamine:
(Ethanolaminephosphotransferase)
EC 2.7.8.1 [default]: symbol species_107; initial 0; UniProt Q92539 LPIN2. 1-alkyl-2-acyl-sn-glycerophosphoethanolamine transferase
- 1-alkyl-2-acyl-sn-glycerol [default]: symbol species_108; initial 0; PubChem 17756737
- 1-alkyl-sn-glycero-3-phosphocholine
(Lyso PAF) [default]: symbol species_109; initial 0; CHEBI:36702
- Dihydroxyacetone phosphate [default]: symbol species_110; initial 0; PubChem 668
- Adenosine diphosphate
(ADP) [default]: symbol species_111; initial 0; PubChem 6022
- triacyl-sn-glycerol
(Triacylglycerol; TAG) [default]: symbol species_112; initial 0
- Diacylglycerol cholinephosphotransferase
(Cholinephosphotransferase 1)
EC 2.7.8.2 [default]: symbol species_113; initial 0; UniProt P17898 CPT1
- Alkylglycerol kinase
EC 2.7.1.93 [default]: symbol species_114; initial 0; EC 2.7.1.93
- PK3CB [default]: symbol species_115; initial 0; UniProt P42338 PIK3CB
- Glycerol kinase
EC 2.7.1.30 [default]: symbol species_116; initial 0; UniProt P32189 GK
- PK3CG [default]: symbol species_117; initial 0; UniProt P48736 PIK3CG
- Glycerol-3-P [default]: symbol species_118; initial 0; PubChem 7048686
- Phosphatidylinositol-4,5-bisphosphate
[PIP2(4',5')] [default]: symbol species_119; initial 0; CHEBI:18348
- Dihydroxyacetone phosphate acyltransferase
EC 2.3.1.42 [default]: symbol species_120; initial 0; UniProt O15228 GNPAT
- PK3CD [default]: symbol species_121; initial 0; UniProt O00329 PIK3CD
- 1,2-diacyl-sn-glycero-3-phosphocholine
(PC, Lecithin) [default]: symbol species_122; initial 0
- 1-alkyl-2-acyl-sn-glycero-3-phosphate phosphatase
(Phosphatidate phosphatase)
EC 3.1.3.4 [default]: symbol species_123; initial 0; UniProt Q92539 LPIN2
- sn-glycerol-3-phosphate
(glycerol-3-P) [default]: symbol species_124; initial 0; PubChem 7048686
- CDP-diacylglycerol-glycerol-3-phosphate 3-phosphatidyltransferase
EC 2.7.8.5 [default]: symbol species_125; initial 0; UniProt Q32NB8 PGS1
- 1D-myo-Inositol-1-P [default]: symbol species_126; initial 0; PubChem 5288642
- Phosphocholine
(Choline-P) [default]: symbol species_127; initial 0; PubChem 1014
- Glycerol-3-phosphate dehydrogenase (NAD+)
EC 1.1.1.8 [default]: symbol species_128; initial 0; UniProt P21695 GPD1
- 1-alkyl-2-acyl-sn-glycero-3-phosphocholine
(Plasmanylcholine) [default]: symbol species_129; initial 0; CHEBI:36702
- Acylglycerone-phosphate reductase
EC 1.1.1.101 [default]: symbol species_130; initial 0; UniProt P40471 AYR1. (1-alkyl-sn-glycerol-3-phosphate dehydrogenase)
- d3780 [default]: symbol species_131; initial 0
- Diacylglycerol cholinephosphotransferase
EC 2.7.8.2 [default]: symbol species_132; initial 0; UniProt Q8WUD6 CHPT1
- 1-Alkyldihydroxyacetone phosphate
(Octanoyl DHAP) [default]: symbol species_133; initial 0; PubChem 53481029
- CDP-choline [default]: symbol species_134; initial 0; CHEBI:49086
- NADH + H+ [default]: symbol species_135; initial 0; PubChem 439153
- L-serine-phosphatidylethanolamine phosphatidyltransferase
EC 2.7.8.29 [default]: symbol species_136; initial 0; UniProt P48651 PTDSS1
- GPAT4 [default]: symbol species_137; initial 0; UniProt Q86UL3 GPAT4

Reactions
1. e834b (biochemical reaction): sn-glycerol-3-phosphate
(glycerol-3-P) [default] + Acyl coenzyme A
(Acyl-CoA) [default] => 1-acyl-sn-glycero-3-phosphate
(Lysophosphatidic acid; LPA) [default] + Coenzyme A
(CoA-SH) [default]
   catalysts: f2b15 [comp_0], c8ec1 [default]
   rhea 15326
2. dd065 (biochemical reaction): 1,2-diacyl-sn-glycero-3-phosphoethanolamine
(PE) [default] + Serine [default] => 1,2-diacyl-sn-glycero-3-phosphoserine
(PS) [default] + Ethanolamine [default]
   catalyst: L-serine-phosphatidylethanolamine phosphatidyltransferase
EC 2.7.8.29 [default]
3. ead63 (biochemical reaction): Cytidine diphosphate ethanolamine
(CDP-ethanolamine) [default] (species_37) + 1,2-diacyl-sn-glycerol
(1,2-diacylglycerol; 1,2-DAG) [default] => 1,2-diacyl-sn-glycero-3-phosphoethanolamine
(PE) [default] + CMP [default]
   catalyst: Ethanolaminephosphotransferase
EC 2.7.8.1 [default]
4. ae82b (biochemical reaction): Dihydroxyacetone phosphate [default] + Fatty acyl-CoA [default] => 1-Acyl dihydroxyacetone phosphate
(Acyl-DHAP) [default] + Coenzyme A
(CoA-SH) [default]
   catalyst: Dihydroxyacetone phosphate acyltransferase
EC 2.3.1.42 [default]
5. ed5c3 (biochemical reaction): 1-alkenyl-2-acylglycero-
phosphoethanolamine
 [default] + Choline [default] => 1-Alkenyl-2-acyl-
glycerophosphocholine
 [default] + Ethanolamine [default]
   catalyst: Nitrogen group transferasa
EC 2.6.-.- [default]
6. a3e45 (biochemical reaction): 1,2-diacyl-sn-glycerol
(1,2-diacylglycerol; 1,2-DAG) [default] => triacyl-sn-glycerol
(Triacylglycerol; TAG) [default]
   catalyst: Diacylglycerol O-acyltransferase
EC 2.3.1.20 [default]
7. ca980 (biochemical reaction): Phosphorylethanolamine [default] + CTP [default] => Cytidine diphosphate ethanolamine
(CDP-ethanolamine) [default] (species_37) + PPi [default] (species_55)
   catalyst: Ethanolamine-phosphate cytidylyltransferase
EC 2.7.7.14 [default]
8. a3385 (catalysis): Glycolysis [default] => D-Glucose-6-P [default]
9. c8ede (biochemical reaction): 1-Alkyl-sn-glycerol 3-phosphate [default] + Acyl-CoA [default] => 1-alkyl-2-acyl-sn-glycerol 3-phosphate
(Plasmanic acid) [default] + CoA-SH [default]
   catalyst: Acyl-CoA:
EC 2.3.1.- [default]
10. ac3f1 (catalysis): Pyrimidine Metabolism [default] => Cytidine triphosphate
(CTP) [default]
11. a65a7 (catalysis): Glycolysis [default] => Serine [default]
12. f038d (biochemical reaction): 1-alkyl-2-acyl-sn-glycerol 3-phosphate
(Plasmanic acid) [default] => 1-alkyl-2-acyl-sn-glycerol [default] + Pi [default] (species_8)
   catalyst: 1-alkyl-2-acyl-sn-glycero-3-phosphate phosphatase
(Phosphatidate phosphatase)
EC 3.1.3.4 [default]
13. c6b4b (biochemical reaction): 1-alkyl-2-acyl-sn-glycerol [default] + Cytidine diphosphate ethanolamine
(CDP-ethanolamine) [default] (species_11) => 1-alkyl-2-acyl-sn-glycero-
3-phosphoethanolamine
 [default] + CMP [default]
   catalyst: CDP-ethanolamine:
(Ethanolaminephosphotransferase)
EC 2.7.8.1 [default]
14. e0f89 (biochemical reaction): CDP-choline [default] (species_134) + 1,2-diacyl-sn-glycerol
(1,2-diacylglycerol; 1,2-DAG) [default] => 1,2-diacyl-sn-glycero-3-phosphocholine
(PC, Lecithin) [default] + CMP [default]
   catalyst: Diacylglycerol cholinephosphotransferase
EC 2.7.8.2 [default]
15. b9f01 (biochemical reaction): 1,2-diacyl-sn-glycero-3-phospho-(1'-sn-glycerol)
(PG) [default] => Cardiolipin
(DPG, CL) [default]
   catalyst: Cardiolipin synthase
EC 2.7.8.- [default]
16. b196d (catalysis): Shark liver oil [default] => 1-Alkyl-sn-glycerol [default]
17. b9a9f (biochemical reaction): 1-acyl-sn-glycero-3-phosphate
(Lysophosphatidic acid; LPA) [default] + Acyl-CoA [default] => 1,2-diacyl-sn-glycero-3-phosphate
(Phosphatidic acid; PA) [default] + CoA-SH [default]
   catalyst: 2-acylglycerol-3-phosphate O-acyltransferase
EC 2.3.1.52 [default]
18. d563e (biochemical reaction): Choline [default] + Adenosine triphosphate
(ATP) [default] => Phosphocholine
(Choline-P) [default] + Adenosine diphosphate
(ADP) [default]
   catalyst: Choline kinase
EC 2.7.1.32 [default]
19. d4de7 (biochemical reaction): Ethanolamine [default] + ATP [default] => Phosphorylethanolamine [default] + ADP [default]
   catalyst: Ethanolamine kinase
EC 2.7.1.82 [default]
20. ea6dc (biochemical reaction): Dihydroxyacetone phosphate [default] + NADH + H+ [default] => sn-glycerol-3-phosphate
(glycerol-3-P) [default] + NAD+
(Coenzyme I) [default]
   catalyst: Glycerol-3-phosphate dehydrogenase (NAD+)
EC 1.1.1.8 [default]
21. f4db3 (biochemical reaction): 1,2-diacyl-sn-glycero-3-phosphoethanolamine
(PE) [default] + 3 (S-adenosyl-methionine) [default] => 1,2-diacyl-sn-glycero-3-phosphocholine
(PC, Lecithin) [default] + 3 (S-adenosylhomocysteine) [default]
   catalyst: Phosphatidylethanolamine N-methyltransferase
EC 2.1.1.17 [default]
22. da6c4 (biochemical reaction): 1-alkenyl-2-acylglycero-
phosphoethanolamine
 [default] + CMP [default] => 1-alkyl-2-acyl-sn-glycerol [default] + CDP-ethanolamine [default]
   catalyst: Ethanolamine-
phosphotransferase
EC 2.7.8.1 [default]
23. e97b0 (biochemical reaction): 1-Acyl dihydroxyacetone phosphate
(Acyl-DHAP) [default] + species_59 [default] => 1-Alkyldihydroxyacetone phosphate
(Octanoyl DHAP) [default] + species_59 [default]
   catalyst: Alkyldihydroxyacetonephosphate synthase
(Alkyl-DHAP synthase)
EC 2.5.1.26 [default]
24. ccbb7 (biochemical reaction): 1-alkyl-2-acyl-sn-glycero-3-phosphocholine
(Plasmanylcholine) [default] => 1-alkyl-sn-glycero-3-phosphocholine
(Lyso PAF) [default] + Acyl group [default]
   catalyst: Phospholipase A2
EC 3.1.1.4 [default]
25. c0f1d (biochemical reaction): 1,2-diacyl-sn-glycero-3-phosphate
(Phosphatidic acid; PA) [default] + Cytidine triphosphate
(CTP) [default] => 1,2-diacyl-sn-glycero-3-cytidine-5'-diphosphate
(CDP-DAG, CMP-PA) [default] + PPi [default] (species_82)
   catalyst: Phosphatidate cytidylyltransferase
EC 2.7.7.41 [default]
26. b214d (biochemical reaction): D-Glucose-6-P [default] => 1D-myo-Inositol-1-P [default]
27. f2ea1 (catalysis): Glycolysis [default] => Dihydroxyacetone phosphate [default]
28. a534e (biochemical reaction): 1-alkenyl-2-acylglycero-
phosphoethanolamine
 [default] + S-Adenosylmethionine
(AdoMet) [default] => 1-Alkenyl-2-acyl-
glycerophosphocholine
 [default] + S-Adenosylhomocysteine
(AdoHcy) [default]
   catalyst: N-Methyltransferase
EC 2.1.1.- [default]
29. e6ff4 (biochemical reaction): 1,2-diacyl-sn-glycero-3-phosphate
(Phosphatidic acid; PA) [default] => 1,2-diacyl-sn-glycerol
(1,2-diacylglycerol; 1,2-DAG) [default] + Pi [default] (species_92)
   catalyst: Phosphatidate phosphatase
EC 3.1.3.4 [default]
30. c637c (biochemical reaction): 1,2-diacyl-sn-glycero-3-phospho-(1'-myo-inositol)
(PI) [default] + ATP [default] => Phosphatidylinositol-4-phosphate
(PIP) [default] + ADP [default]
   catalyst: 1-phosphatidylinositol 4-kinase
EC 2.7.1.67 [default]
31. e0cf5 (biochemical reaction): CDP-DAG [default] => CMP [default]
32. f5785 (biochemical reaction): 1-alkyl-2-acyl-sn-glycero-
3-phosphoethanolamine
 [default] + O2 + NADH + H+ [default] => 1-alkenyl-2-acylglycero-
phosphoethanolamine
 [default] + 2H2O [default]
   catalysts: (Plasmanylethanolamine desaturase)
EC 1.14.99.19 [default], Cytochrome b [default]
33. bffe1 (biochemical reaction): Phosphatidylinositol-4,5-bisphosphate
[PIP2(4',5')] [default] + ATP [default] => Phosphatidylinositol3,4,5-triphosphate
[PIP3(3',4',5')] [default] + ADP [default]
   catalyst: d3780 [default]
   rhea 21293
34. f41ca (biochemical reaction): 1,2-diacyl-sn-glycero-3-cytidine-5'-diphosphate
(CDP-DAG, CMP-PA) [default] + Inositol [default] => 1,2-diacyl-sn-glycero-3-phospho-(1'-myo-inositol)
(PI) [default] + Cytidine monophosphate
(CMP) [default]
   catalyst: CDP-diacylglyreol-inositol 3-phosphatidyltransferase
EC 2.7.8.11 [default]
35. df6f9 (biochemical reaction): Glycerol [default] + ATP [default] => sn-glycerol-3-phosphate
(glycerol-3-P) [default] + ADP [default]
   catalyst: Glycerol kinase
EC 2.7.1.30 [default]
36. fb139 (biochemical reaction): 1,2-diacyl-sn-glycero-3-cytidine-5'-diphosphate
(CDP-DAG, CMP-PA) [default] + Glycerol-3-P [default] => 1,2-diacyl-sn-glycero-3-phospho-(1'-sn-glycero-phosphate)
(PGP) [default] + CMP [default]
   catalyst: CDP-diacylglycerol-glycerol-3-phosphate 3-phosphatidyltransferase
EC 2.7.8.5 [default]
37. c07c5 (biochemical reaction): Acyl coenzyme A
(Acyl-CoA) [default] => Coenzyme A
(CoA-SH) [default]
38. da413 (catalysis): Glycolysis [default] => Glycerol [default]
39. e2d9a (biochemical reaction): 1-Alkyl-sn-glycerol [default] + ATP [default] => 1-Alkyl-sn-glycerol 3-phosphate [default] + ADP [default]
   catalyst: Alkylglycerol kinase
EC 2.7.1.93 [default]
40. be5dc (catalysis): 1,2-diacyl-sn-glycero-3-phosphocholine
(PC, Lecithin) [default] => Choline [default]
41. ec343 (biochemical reaction): Phosphatidylinositol-4-phosphate
(PIP) [default] + ATP [default] => Phosphatidylinositol-4,5-bisphosphate
[PIP2(4',5')] [default] + ADP [default]
   catalyst: 1-phosphatidylinositol 4-phosphate 5-kinase
EC 2.7.1.68 [default]
42. b7cf1 (biochemical reaction): 1-Alkyldihydroxyacetone phosphate
(Octanoyl DHAP) [default] + NADPH + H+ [default] => 1-Alkyl-sn-glycerol 3-phosphate [default] + NADP
(Coenzyme II) [default]
   catalyst: Acylglycerone-phosphate reductase
EC 1.1.1.101 [default]
43. eafca (biochemical reaction): 1,2-diacyl-sn-glycero-3-phospho-(1'-sn-glycero-phosphate)
(PGP) [default] => 1,2-diacyl-sn-glycero-3-phospho-(1'-sn-glycerol)
(PG) [default]
   catalyst: Phosphatidylglycerophosphatase
EC 3.1.3.27 [default]
44. e12b5 (catalysis): Fatty acid Metabolism [default] => Acyl coenzyme A
(Acyl-CoA) [default]
45. f0c5f (biochemical reaction): Phosphocholine
(Choline-P) [default] + CTP [default] => CDP-choline [default] (species_134) + PPi [default] (species_55)
   catalyst: Choline-phosphate cytidylyltransferase
EC 2.7.7.15 [default]
46. bbbc5 (biochemical reaction): H2O [default] (species_23) => Pi [default] (species_8)
47. d84c2 (biochemical reaction): 1-alkenyl-2-acylglycero-
phosphoethanolamine
 [default] => 1-alkyl-2-acyl-sn-glycerol [default] + H2O [default] (species_12) + Ethanolamine phosphate [default]
   catalyst: Phospholipase C
EC 3.1.4.3 [default]
48. b3b8a (biochemical reaction): 1-Alkyl-2-acetyl-sn-glycerol [default] + CDP-choline [default] (species_56) => 1-alkyl-2-acetyl-sn-glycero-3-phosphocholine
(Platelet Activating Factor, PAF) [default] + CMP [default]
   catalyst: Diacylglycerol cholinephosphotransferase
(Cholinephosphotransferase 1)
EC 2.7.8.2 [default]
49. c9248 (catalysis): Glycolysis [default] => Glycerol-3-P [default]
50. ed3c1 (biochemical reaction): 1-Alkyl-2-acetyl-sn-glycerol 3-phosphate [default] + H2O [default] (species_12) => 1-Alkyl-2-acetyl-sn-glycerol [default] + Pi [default] (species_8)
   catalyst: Alkylacetylglycerophosphatase
EC 3.1.3.59 [default]
51. e56d4 (biochemical reaction): 1-alkyl-sn-glycero-3-phosphocholine
(Lyso PAF) [default] + Acetyl-CoA [default] => 1-alkyl-2-acetyl-sn-glycero-3-phosphocholine
(Platelet Activating Factor, PAF) [default] + CoA-SH [default]
   catalyst: 1-Alkylglycerophosphocholine O-acetyltransferase
EC 2.3.1.67 [default]
52. a1259 (catalysis): 1,2-diacyl-sn-glycero-3-phosphoethanolamine
(PE) [default] => Ethanolamine [default]
53. c20a5 (biochemical reaction): 1-Alkyl-sn-glycerol 3-phosphate [default] + Acetyl-CoA [default] => 1-Alkyl-2-acetyl-sn-glycerol 3-phosphate [default] + CoA-SH [default]
   catalyst: Alkylglycerophosphate 2-O-acetyltransferase
EC 2.3.1.105 [default]
54. fa8f1 (biochemical reaction): 1D-myo-Inositol-1-P [default] => Inositol [default]
55. f60e8 (biochemical reaction): 1-alkyl-2-acyl-sn-glycerol [default] + CDP-choline [default] (species_56) => 1-alkyl-2-acyl-sn-glycero-3-phosphocholine
(Plasmanylcholine) [default] + CMP [default]
   catalyst: CDP-choline:1-alkyl-2-acyl-sn-glycerophosphocholine transferase
(Diacylglycerol cholinephosphotransferase)
EC 2.7.8.2 [default]